Narrative review for the Hippo-YAP pathway in cancer survival and immunity: the Yin-Yang dynamics
A narrative review for the Hippo-YAP pathway in cancer survival and immunity: the Yin-Yang dynamics. Ruochong Wang, et al. Transl Cancer Res. 2022 Jan;11(1):262-275. PMC8841479, F2

Clear cell renal cell carcinoma (ccRCC) cells are highly sensitive to the depletion of cystine and glutamine. Erastin inhibits system XC-, thus blocking the import of cystine, causing glutathione (GSH) depletion and glutathione peroxidase 4 (GPX4) inactivation. Uncontrolled lipid peroxidation generates reactive oxygen species (ROS), ultimately resulting in ferroptosis. Furthermore, recent studies have found that ccRCC cells rely mainly on glutamine for adenosine triphosphate (ATP) generation. Ferroptosis becomes more severe as ccRCC cells use up glutamine.
